# SMAD6-HOXC8 complex

Organism: Homo sapiens
Source: CORUM
Purification: two hybrid; coimmunoprecipitation; electrophoretic mobility shift assay
Reference: PMID 10722652

The Smad6-Hoxc8 complex inhibits interaction of Smad1 with Hoxc-8- and Smad1-induced transcription activity.

Subunits (2):
- HOXC8 (homeobox C8): Homeobox protein Hox-C8
- SMAD6 (SMAD family member 6): Mothers against decapentaplegic homolog 6

Functions: DNA binding; negative regulation of DNA-templated transcription
